Pathway figure: Central role of mitochondria in energy production, biosynthesis, and redox regulation
Paper: Dealing with Stress: Defective Metabolic Adaptation in Chronic Obstructive Pulmonary Disease Pathogenesis. Charalambos Michaeloudes, et al. Ann Am Thorac Soc. 2017 Nov;14(Suppl 5):S374-S382. PMC5711272, F1

Caption: Central role of mitochondria in energy production, biosynthesis, and redox regulation. Mitochondria integrate energy metabolism, biosynthesis, and redox balance. (1) Glucose is phosphorylated by hexokinase (HK) to glucose-6-phosphate (Glucose-6-P), which undergoes glycolysis in the cytoplasm to produce pyruvate. Under normal, aerobic conditions, most of the pyruvate that enters is converted to acetyl-coenzyme A (CoA) by the pyruvate dehydrogenase (PDH) complex in the mitochondrial matrix, whereas a small proportion of it is converted to lactate by lactate dehydrogenase (LDH). Glycolytic intermediates also feed into biosynthetic pathways. Glucose-6-phosphate is redirected into the pentose phosphate pathway to produce the nucleotide precursor, ribose-5-phosphate, and reduced nicotinamide adenine dinucleotide phosphate (NADPH) required for the maintenance of reduced glutathione (GSH) levels. (2) Fatty acids are transported into the mitochondrion after their conjugation to carnitine by carnitine palmitoyltransferase 1 (CPT1), to undergo fatty acid oxidation, leading to acetyl-CoA production. (3) Acetyl-CoA combines with oxaloacetate (OAA) to form citrate, which enters the tricarboxylic acid (TCA) cycle in the mitochondrial matrix, generating electron carriers, nicotinamide adenine dinucleotide (NADH) and flavin adenine dinucleotide (FADH2). Citrate produced by the TCA cycle is converted, by ATP-citrate lyase (ACL), to cytoplasmic acetyl-CoA, which is required for fatty acid synthesis. (4) Cells with increased energy demands, such as rapidly proliferating cells, use glutamine for energy production. Glutamine is converted to glutamate by glutaminolysis through the action of glutaminase (GLS). Glutamate acts as a precursor for glutathione synthesis, but can also be converted, by glutamate dehydrogenase (GLDH), into α-ketoglutarate, which feeds into the TCA cycle. Glutamine also provides nitrogen for amino acid and nucleotide synthesis. (5) Electrons (e−) are transferred from NADH and FADH2 to molecular oxygen (O2) through redox reactions facilitated by a series of electron carrier protein complexes (I–IV) located in the inner mitochondrial membrane (IMM), a process termed “oxidative phosphorylation” (OXPHOS). The energy released by the electron flow drives the movement of protons into the intermembrane space (IMS) creating a membrane potential (ΔΨm). ΔΨm drives the influx of protons back into the mitochondrial matrix via the ATP synthase complex (complex V), which phosphorylates ADP to ATP. Electron leakage during OXPHOS leads to univalent reduction of oxygen to form superoxide anion (O2−). O2− is converted to the less reactive oxidant, hydrogen peroxide (H2O2), which is eliminated through the action of catalase and GSH. (6) In response to oxidative stress and/or mitochondrial dysfunction, adaptive metabolic reprogramming, involving increased glycolysis, fatty acid oxidation, and glutaminolysis, ensures maintenance of ATP production, biosynthesis, and redox balance required for cell survival and normal function. Impaired metabolic reprogramming in chronic obstructive pulmonary disease may lead to prolonged mitochondrial dysfunction and an inability of cells to respond to stress, leading to cell senescence and death. Conversely, extensive metabolic reprogramming, due to overadaptation to hypoxia or inflammation, could lead to increased survival and proliferation of airway smooth muscle cells and myofibroblast activation. MnSOD = manganese superoxide dismutase.
